Regulon: T-box(Asn) regulon
Species: Lactobacillus fermentum IFO 3956
Database: RegPrecise 3
Biological process: Amino acid metabolism
Effector: Asn-tRNA
Regulator family: RF00230
Regulog: T-box(Asn) - Lactobacillaceae
Regulator type: RNA regulatory element
Size: 1 genes in 1 operons
Method: comparative genomics reconstruction; positions are relative to the first gene's start codon

Regulated operons:
Operon asnB
  Element: TAAGAGAAAAATGAG... at -314 (score 110.3)
  asnB (LAF_0646): Asparagine synthetase [glutamine-hydrolyzing] (EC 6.3.5.4)
